References for The Magnesium Transporter1 (MagT1) Family (TC 1.A.76)
============================================================

Bui, M.H., P.T. Dao, Q.L. Khuong, P.A. Le, T.T. Nguyen, G.D. Hoang, T.H. Le, H.T. Pham, H.T. Hoang, Q.C. Le, and X.T. Dao. (2022). Evaluation of community-based screening tools for the early screening of osteoporosis in postmenopausal Vietnamese women. PLoS One 17: e0266452.
Goytain, A. and G.A. Quamme. (2005). Identification and characterization of a novel mammalian Mg2+ transporter with channel-like properties. BMC Genomics 6: 48.
Gyimesi, G. and M.A. Hediger. (2022). Systematic in silico discovery of novel solute carrier-like proteins from proteomes. PLoS One 17: e0271062.
Illa, S.K., S. Mukherjee, S. Nath, and A. Mukherjee. (2021). Genome-Wide Scanning for Signatures of Selection Revealed the Putative Genomic Regions and Candidate Genes Controlling Milk Composition and Coat Color Traits in Sahiwal Cattle. Front Genet 12: 699422.
Kratochvil, H.T., L.C. Watkins, M. Mravic, J.L. Thomaston, J.M. Nicoludis, N.H. Somberg, L. Liu, M. Hong, G.A. Voth, and W.F. DeGrado. (2023). Transient water wires mediate selective proton transport in designed channel proteins. Nat Chem. [Epub: Ahead of Print]
Molee, P., P. Adisakwattana, O. Reamtong, S. Petmitr, T. Sricharunrat, N. Suwandittakul, and U. Chaisri. (2015). Up-regulation of AKAP13 and MAGT1 on cytoplasmic membrane in progressive hepatocellular carcinoma: a novel target for prognosis. Int J Clin Exp Pathol 8: 9796-9811.
Trapani, V., N. Shomer, and E. Rajcan-Separovic. (2015). The role of MAGT1 in genetic syndromes. Magnes Res 28: 46-55.
Wild, R., J. Kowal, J. Eyring, E.M. Ngwa, M. Aebi, and K.P. Locher. (2018). Structure of the yeast oligosaccharyltransferase complex gives insight into eukaryotic N-glycosylation. Science 359: 545-550.
Yan, Z., T. Sun, W. Tan, Z. Wang, J. Yan, J. Miao, X. Wu, P. Feng, and Y. Deng. (2023). Magnetic Field Boosts the Transmembrane Transport Efficiency of Magnesium Ions from PLLA Bone Scaffold. Small e2301426. [Epub: Ahead of Print]
Zhou, H. and D.E. Clapham. (2009). Mammalian MagT1 and TUSC3 are required for cellular magnesium uptake and vertebrate embryonic development. Proc. Natl. Acad. Sci. USA 106: 15750-15755.